Curated chemical-gene interactions, Comparative Toxicogenomics Database
Organism: organism not stated

Effects on cell and tissue processes:
- the compound inhibits the reaction [APP protein results in increased autophagy], in Brain, Cell Line, Tumor (PMID 20620236)
- the compound inhibits the reaction [APP protein results in increased cell death], in Brain, Cell Line, Tumor (PMID 20620236)
- the compound inhibits the reaction [APP protein results in increased response to oxidative stress], in Brain, Cell Line, Tumor (PMID 20620236)

Compound: fullerene C60 (MeSH C069837)
